OptFlux repository model iAbaylyiV4: superpathway of vanillin and vanillate degradation
Organism: Acinetobacter baylyi ADP1
2 reactions and 3 genes.
The model file names no subsystems; reactions are grouped by the subsystem or pathway that their identifiers have in BiGG, VMH, KEGG or MetaCyc, so a group may be only a fragment of its pathway.

1. vanillin dehydrogenase (1.2.1.67-RXN)
   vanillin + nad + h2o ⇌ vanillate + nadh  (cytosol)
   Genes: ACIAD_RS07955

2. vanillate o-demethylase oxygenase (RXN-2)
   vanillate + o2 + nadh → formaldehyde + protocatechuate + nad + h2o  (cytosol)
   Genes: ACIAD_RS04510 and ACIAD_RS04515